Curated chemical-gene interactions, Comparative Toxicogenomics Database
Organism: Homo sapiens

The compound results in decreased activity of protein:
- CYP1A2, CYP2A6, CYP2C19, CYP2C9, CYP2D6, CYP2E1, CYP3A4 (PMID 29753067)
- UGT1A1, UGT1A10, UGT1A3, UGT1A6, UGT1A7, UGT1A9, UGT2B7 (PMID 35063619)
- ABCC1, ABCC2 (PMID 15670588)
- CYP1A1, CYP1B1 (PMID 16271822)
- DNMT1 (PMID 16037419)
- HIF1A (PMID 19958256)
- PARG (PMID 19840838)
- PARP1 (PMID 17884996)
- SLC2A1 (PMID 14642735)
- TOP2A (PMID 16536579)

The compound results in increased expression of protein:
- CDKN1A, TP53I3, TP63, TP73 (PMID 19397994)
- CFL1, COX5B, NME1, RPS6KB2 (PMID 29698783)
- HMOX1, NFE2L2 (PMID 16799064)
- ABCB1 (PMID 34217736)
- HIF1A (PMID 19958256)
- SIRT1 (PMID 22245592)
- TP53 (PMID 32220605)

The compound results in decreased expression of protein:
- CASP8, LTN1, PIK3C2B, RPS12, STK38L (PMID 29698783)
- CTNNB1, EGLN1, MYC (PMID 22245592)
- BAX, BCL2 (PMID 15748703)
- CCNB1 (PMID 19397994)

The compound results in increased expression of mRNA:
- CDKN1A, TP53I3 (PMID 19397994)
- CDKN2C (PMID 18331776)
- CYP1A1 (PMID 29584932)
- SLC5A5 (PMID 39581298)

The compound results in increased activity of protein:
- CASP3, CASP9 (PMID 15748703)
- ABCB1 (PMID 34217736)
- SIRT1 (PMID 22245592)

The compound results in increased cleavage of protein:
- ARHGDIB, PARP1 (PMID 15748703)
- CASP3 (PMID 19397994)
- CASP9 (PMID 29698783)

The compound results in decreased expression of mRNA:
- FBP1, PSCA (PMID 18331776)
- CCNB1 (PMID 19397994)

The compound affects the localization of protein:
- CYCS (PMID 15748703)

The compound binds to protein:
- JAK1 (PMID 18995957)

The compound analog results in increased expression of mRNA:
- TP53 (PMID 32220605)

The compound analog results in increased expression of protein:
- TP53 (PMID 32220605)

Interactions in context:
- the compound inhibits the reaction [ABCB1 protein results in decreased uptake of Rhodamine 123] (PMID 34217736)
- the compound inhibits the reaction [ABCC1 protein affects the export of and results in decreased susceptibility to Vincristine] (PMID 15896345)
- the compound inhibits the reaction [ABCC1 protein affects the export of Vincristine] (PMID 15896345)
- the compound inhibits the reaction [ABCC1 protein results in decreased susceptibility to Vincristine] (PMID 15896345)
- the compound inhibits the reaction [ABCC1 protein results in increased uptake of Leukotriene C4] (PMID 11306701)
- the compound inhibits the reaction [ABCC2 protein affects the export of and results in decreased susceptibility to Vincristine] (PMID 15896345)
- the compound inhibits the reaction [ABCC2 protein affects the export of Vincristine] (PMID 15896345)
- the compound inhibits the reaction [ABCC2 protein results in decreased susceptibility to Vincristine] (PMID 15896345)
- the compound affects the reaction [2-amino-1-methyl-6-phenylimidazo(4,5-b)pyridine affects the expression of ATR mRNA] (PMID 32342131)
- Tetradecanoylphorbol Acetate inhibits the reaction [the compound results in decreased expression of BAX protein] (PMID 15748703)
- Tetradecanoylphorbol Acetate inhibits the reaction [the compound results in decreased expression of BCL2 protein] (PMID 15748703)
- the compound inhibits the reaction [Rotenone results in increased activity of CAT protein] (PMID 15904944)
- [the compound co-treated with COMT protein] results in decreased activity of DNMT1 protein (PMID 16037419)
- [the compound results in increased activity of SIRT1 protein] which results in decreased expression of CTNNB1 protein (PMID 22245592)
- Tetradecanoylphorbol Acetate inhibits the reaction [the compound affects the localization of CYCS protein] (PMID 15748703)
- [the compound results in increased activity of SIRT1 protein] which results in decreased expression of EGLN1 protein (PMID 22245592)
- the compound promotes the reaction [Oxygen deficiency promotes the reaction [HIF1A protein binds to EP300 protein]] (PMID 20153296)
- the compound inhibits the reaction [Doxorubicin results in increased expression of H2AX protein] (PMID 32107588)
- the compound affects the reaction [Sodium Chloride results in increased expression of HBEGF mRNA] (PMID 26800359)
- the compound inhibits the reaction [HGF protein results in increased phosphorylation of MET protein] (PMID 19244381)
- Deferoxamine inhibits the reaction [the compound inhibits the reaction [Formaldehyde results in increased expression of HIF1A mRNA]] (PMID 36116563)
- Deferoxamine inhibits the reaction [the compound inhibits the reaction [Formaldehyde results in increased expression of HIF1A protein]] (PMID 36116563)
- the compound inhibits the reaction [Formaldehyde results in increased expression of HIF1A mRNA] (PMID 36116563)
- the compound inhibits the reaction [Formaldehyde results in increased expression of HIF1A protein] (PMID 36116563)
- [the compound results in increased activity of SIRT1 protein] which results in increased expression of HIF1A protein (PMID 22245592)
- Deferoxamine inhibits the reaction [the compound inhibits the reaction [Formaldehyde results in increased expression of HK2 mRNA]] (PMID 36116563)
- Deferoxamine inhibits the reaction [the compound inhibits the reaction [Formaldehyde results in increased expression of HK2 protein]] (PMID 36116563)
- the compound inhibits the reaction [Formaldehyde results in increased expression of HK2 mRNA] (PMID 36116563)
- the compound inhibits the reaction [Formaldehyde results in increased expression of HK2 protein] (PMID 36116563)
- the compound inhibits the reaction [[Tetradecanoylphorbol Acetate co-treated with Calcimycin] results in increased secretion of IL6 protein] (PMID 18958421)
- Deferoxamine inhibits the reaction [the compound inhibits the reaction [Formaldehyde results in increased expression of LDHA mRNA]] (PMID 36116563)
- Deferoxamine inhibits the reaction [the compound inhibits the reaction [Formaldehyde results in increased expression of LDHA protein]] (PMID 36116563)
- the compound inhibits the reaction [Formaldehyde results in increased expression of LDHA mRNA] (PMID 36116563)
- the compound inhibits the reaction [Formaldehyde results in increased expression of LDHA protein] (PMID 36116563)
- the compound inhibits the reaction [Tetradecanoylphorbol Acetate results in increased activity of MMP9 protein] (PMID 19804834)
- [the compound results in increased activity of SIRT1 protein] which results in decreased expression of MYC protein (PMID 22245592)
- the compound inhibits the reaction [Tetradecanoylphorbol Acetate results in increased expression of PTGS2 protein] (PMID 19804834)
- the compound inhibits the reaction [[Tetradecanoylphorbol Acetate co-treated with Calcimycin] affects the localization of and results in increased activity of RELA protein] (PMID 18958421)
- Deferoxamine inhibits the reaction [the compound inhibits the reaction [Formaldehyde results in increased expression of SLC2A1 mRNA]] (PMID 36116563)
- Deferoxamine inhibits the reaction [the compound inhibits the reaction [Formaldehyde results in increased expression of SLC2A1 protein]] (PMID 36116563)
- the compound inhibits the reaction [Formaldehyde results in increased expression of SLC2A1 mRNA] (PMID 36116563)
- the compound inhibits the reaction [Formaldehyde results in increased expression of SLC2A1 protein] (PMID 36116563)
- the compound inhibits the reaction [SLC2A1 protein affects the transport of Glucose] (PMID 14642735)
- the compound inhibits the reaction [[Tetradecanoylphorbol Acetate co-treated with Calcimycin] results in increased secretion of TNF protein] (PMID 18958421)
- the compound affects the reaction [2-amino-1-methyl-6-phenylimidazo(4,5-b)pyridine affects the expression of TP53 mRNA] (PMID 32342131)
- the compound inhibits the reaction [cobaltous chloride results in increased expression of VEGFA mRNA] (PMID 26800359)
- the compound promotes the reaction [Oxygen deficiency results in increased secretion of VEGFA protein] (PMID 20153296)

Effects on cell and tissue processes:
- the compound results in increased apoptotic DNA fragmentation, in Colon, Cell Line, Tumor (PMID 29698783)
- the compound results in increased apoptotic process, in Colon, Cell Line, Tumor (PMID 29698783)
- the compound results in increased apoptotic process, in Thyroid Gland, Cell Line, Tumor (PMID 39581298)
- NME1 protein affects the reaction [the compound results in increased apoptotic process], in Colon, Cell Line, Tumor (PMID 29698783)
- [the compound results in increased activity of ABCB1 protein] which results in increased ATP hydrolysis activity, in Mouth, Epidermis, Cell Line, Tumor (PMID 34217736)
- the compound results in decreased cell growth, in Colon, Cell Line, Tumor (PMID 29698783)
- the compound affects cell population proliferation, in Brain, Cell Line, Tumor (PMID 18946510)
- the compound results in decreased cellular metabolic process, in Thyroid Gland, Cell Line, Tumor (PMID 39581298)
- Deferoxamine inhibits the reaction [the compound inhibits the reaction [Formaldehyde results in decreased cellular respiration]], in A549 Cells, Mitochondria (PMID 36116563)
- Deferoxamine inhibits the reaction [the compound inhibits the reaction [Formaldehyde results in decreased cellular respiration]], in Ovary, Cell Line, Tumor, Mitochondria (PMID 36116563)
- Deferoxamine inhibits the reaction [the compound inhibits the reaction [[Formaldehyde results in decreased cellular respiration] which results in increased abundance of Lactic Acid]], in A549 Cells, Mitochondria (PMID 36116563)
- Deferoxamine inhibits the reaction [the compound inhibits the reaction [[Formaldehyde results in decreased cellular respiration] which results in increased abundance of Lactic Acid]], in Ovary, Cell Line, Tumor, Mitochondria (PMID 36116563)
- Deferoxamine inhibits the reaction [the compound inhibits the reaction [[Formaldehyde results in decreased cellular respiration] which results in increased abundance of Pyruvaldehyde]], in A549 Cells, Mitochondria (PMID 36116563)
- Deferoxamine inhibits the reaction [the compound inhibits the reaction [[Formaldehyde results in decreased cellular respiration] which results in increased abundance of Pyruvaldehyde]], in Ovary, Cell Line, Tumor, Mitochondria (PMID 36116563)
- the compound inhibits the reaction [Formaldehyde results in decreased cellular respiration], in A549 Cells, Mitochondria (PMID 36116563)
- the compound inhibits the reaction [Formaldehyde results in decreased cellular respiration], in Ovary, Cell Line, Tumor, Mitochondria (PMID 36116563)
- the compound inhibits the reaction [[Formaldehyde results in decreased cellular respiration] which results in increased abundance of Lactic Acid], in A549 Cells, Mitochondria (PMID 36116563)
- the compound inhibits the reaction [[Formaldehyde results in decreased cellular respiration] which results in increased abundance of Lactic Acid], in Ovary, Cell Line, Tumor, Mitochondria (PMID 36116563)
- the compound inhibits the reaction [[Formaldehyde results in decreased cellular respiration] which results in increased abundance of Pyruvaldehyde], in A549 Cells, Mitochondria (PMID 36116563)
- the compound inhibits the reaction [[Formaldehyde results in decreased cellular respiration] which results in increased abundance of Pyruvaldehyde], in Ovary, Cell Line, Tumor, Mitochondria (PMID 36116563)
- the compound inhibits the reaction [2-amino-1-methyl-6-phenylimidazo(4,5-b)pyridine results in increased cellular response to DNA damage stimulus], in Lymphocytes, Cells, Cultured (PMID 32342131)
- the compound inhibits the reaction [Doxorubicin results in increased cellular response to DNA damage stimulus], in Lymphocytes, Cells, Cultured (PMID 32107588)
- the compound inhibits the reaction [[Doxorubicin results in increased cellular response to DNA damage stimulus] which results in increased expression of H2AX protein], in Lymphocytes, Cells, Cultured (PMID 32107588)
- the compound inhibits the reaction [Hydrogen Peroxide results in increased cellular response to DNA damage stimulus], in Lymphocytes, Cells, Cultured (PMID 32107588)
- the compound results in decreased cellular response to reactive oxygen species, in Human Umbilical Vein Endothelial Cells, Cell Line (PMID 22683914)
- [the compound results in decreased cellular response to reactive oxygen species] which affects the localization of RELA protein, in Human Umbilical Vein Endothelial Cells, Cell Line (PMID 22683914)
- [the compound results in decreased cellular response to reactive oxygen species] which results in decreased expression of ICAM1 mRNA, in Human Umbilical Vein Endothelial Cells, Cell Line (PMID 22683914)
- [the compound results in decreased cellular response to reactive oxygen species] which results in decreased expression of MMP1 mRNA, in Human Umbilical Vein Endothelial Cells, Cell Line (PMID 22683914)
- [the compound results in decreased cellular response to reactive oxygen species] which results in decreased expression of MMP2 mRNA, in Human Umbilical Vein Endothelial Cells, Cell Line (PMID 22683914)
- [the compound results in decreased cellular response to reactive oxygen species] which results in decreased expression of MMP9 mRNA, in Human Umbilical Vein Endothelial Cells, Cell Line (PMID 22683914)
- [the compound results in decreased cellular response to reactive oxygen species] which results in decreased expression of SELE mRNA, in Human Umbilical Vein Endothelial Cells, Cell Line (PMID 22683914)
- [the compound results in decreased cellular response to reactive oxygen species] which results in decreased expression of VCAM1 mRNA, in Human Umbilical Vein Endothelial Cells, Cell Line (PMID 22683914)
- [the compound results in decreased cellular response to reactive oxygen species] which results in decreased positive regulation of cell death, in Human Umbilical Vein Endothelial Cells, Cell Line (PMID 22683914)
- [the compound results in decreased cellular response to reactive oxygen species] which results in decreased positive regulation of NF-kappaB transcription factor activity, in Human Umbilical Vein Endothelial Cells, Cell Line (PMID 22683914)
- [the compound results in decreased cellular response to reactive oxygen species] which results in decreased positive regulation of NIK/NF-kappaB signaling, in Human Umbilical Vein Endothelial Cells, Cell Line (PMID 22683914)
- [[the compound results in decreased cellular response to reactive oxygen species] which results in decreased positive regulation of NIK/NF-kappaB signaling] which affects the localization of RELA protein, in Human Umbilical Vein Endothelial Cells, Cell Line (PMID 22683914)
- [the compound results in decreased cellular response to reactive oxygen species] which results in decreased positive regulation of p38MAPK cascade, in Human Umbilical Vein Endothelial Cells, Cell Line (PMID 22683914)
- the compound results in increased glutathione biosynthetic process, in MCF-7 Cells (PMID 9920463)
- the compound affects iodide transport, in Thyroid Gland, Cell Line, Tumor (PMID 39581298)
- [the compound affects iodide transport] which results in increased uptake of Iodides, in Thyroid Gland, Cell Line, Tumor (PMID 39581298)
- the compound analog results in decreased micronucleus organization, in Lymphocytes (PMID 32220605)
- the compound inhibits the reaction [2-amino-1-methyl-6-phenylimidazo(4,5-b)pyridine results in increased micronucleus organization], in Lymphocytes, Cells, Cultured (PMID 32342131)
- the compound results in decreased positive regulation of glucose import, in MCF-7 Cells (PMID 25719685)
- [the compound results in decreased positive regulation of glucose import] which results in decreased uptake of Deoxyglucose, in MCF-7 Cells (PMID 25719685)
- the compound results in decreased positive regulation of phagocytosis, in Monocytes, Cell Line (PMID 17958546)
- the compound results in decreased reactive oxygen species biosynthetic process, in Hep G2 Cells (PMID 19958256)
- the compound inhibits the reaction [Rotenone results in increased response to oxidative stress], in Neurons, Cell Line (PMID 15904944)
- the compound results in increased wound healing, spreading of cells, in Colon, Cell Line, Tumor (PMID 29698783)

Compound: myricetin (MeSH C040015)
